Top networks observed in Ingenuity Pathway Analysis (IPA)
Transcriptional profile of fibroblasts obtained from the primary site, lymph node and bone marrow of breast cancer patients. Paulo Roberto Del Valle, et al. Genet Mol Biol. 2014 Sep;37(3):480-489. PMC4171766, Figure 2

Top networks observed in Ingenuity Pathway Analysis (IPA). (A) Network based on skeletal and muscular system development and function, cellular assembly and organization, cellular growth and proliferation. (B) Network based on connective tissue disorders, inflammatory disease, skeletal and muscular disorders. (C) Network based on cellular development, digestive system development and function, and embryonic development. The 267 genes differentially expressed among CAF, N+ and BMMC, as well as the fold change of CAF/BMMC, were used as input data for this analysis. Small circles identify proteins that act as hubs to interconnect groups of proteins to create protein clusters in pathways. Proteins in red were more expressed in bone marrow mesenchymal cells, whereas proteins in green were less expressed in bone marrow mesenchymal cells. Solid lines represent direct relationships. Lines connecting the proteins indicate known interrelationships obtained from the IPA database.

Automatic matches of the figure's words to Homo sapiens gene names (unchecked): PLD1, TACC1, KLF11, CTCF, ENDOD1, TSC22D3, ATF6, ZNF331, SRCAP, CDA, ASXL1, RPS11, ERMAP, HECTD1, SHE, NAB1
